A glycan

## Properties
* Mass: 824.7
* Composition: (D/LGal)1 (D/LGalA)2 (D/LRha)2

This glycan is (D/LGal)1 (D/LGalA)2 (D/LRha)2.
KEGG glycan G07430

## Cross-references
* CCSD
* GlyTouCan: G56889NV
* JCGGDB: JCGG-STR027819
